A pathway curated in 3 organisms.

Sub-pathway: formaldehyde and glycine from sarcosine
Step 1 of 1:
- Sarcosine dehydrogenase, mitochondrial (EC 1.5.8.3), 3 proteins: (6S)-5,6,7,8-tetrahydrofolyl-(gamma-L-Glu)(n) + sarcosine + oxidized [electron-transfer flavoprotein] + H(+) = (6R)-5,10-methylenetetrahydrofolyl-(gamma-L-Glu)(n) + reduced [electron-transfer flavoprotein] + glycine

Pathway: sarcosine degradation (amine and polyamine degradation).
